Caption: A working model of SRC-3/AKT/mTOR signaling in the regulation of trophoblastic invasion and PE development.
Paper: Hypoxia-induced Downregulation of SRC-3 Suppresses Trophoblastic Invasion and Migration Through Inhibition of the AKT/mTOR Pathway: Implications for the Pathogenesis of Preeclampsia. Chengjin He, et al. Sci Rep. 2019;9:10349. PMC6637123, F6
Pathway figure: A working model of SRC-3/AKT/mTOR signaling in the regulation of trophoblastic invasion and PE development
